OR1F1 (olfactory receptor, family 1, subfamily F, member 1)
Signalling relations curated in SPIKE. Organism: Homo sapiens.

- Member of: Olfactory receptors-F1 (family)